MNXR114380: isoleucine 2-epimerase

Reaction: D-allo-isoleucine = L-isoleucine
Mass and charge balanced.
Compounds:
- D-allo-isoleucine (MNXM17053; chebi:85306), C6H13NO2, charge 0, SMILES CC[C@H](C)[C@@H]([NH3+])C(=O)[O-]
- L-isoleucine (MNXM728337; chebi:58045), C6H13NO2, charge 0, SMILES CC[C@H](C)[C@H]([NH3+])C(=O)[O-]
EC numbers: 5.1.1.21 (isoleucine 2-epimerase)

The same reaction in each source database:
- KEGG R11078 (isoleucine 2-epimerase): L-Isoleucine <=> D-allo-Isoleucine
- MetaCyc RXN-16430: L-isoleucine = D-allo-isoleucine
- Rhea 45560: L-isoleucine = D-allo-isoleucine
- ModelSEED rxn41813: L-Isoleucine = D-allo-isoleucine
